EPPK1
Organism: Homo sapiens
Identifier: P58107
Protein name: Epiplakin

Regulation collected from pathway and interaction resources:
1. MAP3K1 (Mitogen-activated protein kinase kinase kinase 1) acts on EPPK1 [PhosphoPoint, SPIKE; PMID 14743216, 17145710]
2. MAP3K3 (Mitogen-activated protein kinase kinase kinase 3) acts on EPPK1 [PhosphoPoint, SPIKE; PMID 14743216, 17145710]
3. EGFR (Epidermal growth factor receptor) acts on EPPK1 [HPRD, NetPath, PhosphoPoint, Wang; PMID 12577067]
4. MAP3K8 (Mitogen-activated protein kinase kinase kinase 8) acts on EPPK1 [PhosphoPoint, SPIKE; PMID 17145710]
5. Binding partners, no direction known: AR [Cui2007, Wang]; GAB2 [Cui2007, Wang]; GRB2 [DOMINO, NetPath, SPIKE, Wang; PMID 12577067, 17145710]; TCF7L2 [Cui2007, Wang]

Intercellular roles and location: intracellular, plasma membrane, tight junction
NetPath pathways: Epidermal growth factor receptor (EGFR)